MNXR187136: reaction in the MetaNetX namespace

Reaction: acetyl-CoA + N-terminal L-methionyl-L-threonine residue = CoA
Not balanced or not checked.

The same reaction in each source database:
- ModelSEED rxn46885: Acetyl-CoA + L-methionyl-L-threonyl-Protein = CoA + H+
